arginine decarboxylase (Biodegradative arginine decarboxylase, adiA, UniProt P28629)

Organism: Escherichia coli K-12
EC: 4.1.1.19
Copies in the complex: 10

Function
Involved in carboxy-lyase activity. ADC can be found in two forms:biodegradative and biosynthetic. The biodegradative form may play a role in regulating pH by consuming proteins.

Reactions catalysed
L-Arginine + Hydrogen Ion => Agmatine + Carbon dioxide
Water <=> Hydrogen + Oxygen